Regulated operon: ykvT
Organism: Bacillus subtilis 168
Source: DBTBS 4.1

Genes
Genes Synonyms Direction Genome position Function COG ID
ykvT
+ 1448506..1449132 COG3773M

Operon evidence: Genome analysis
Reference:

Promoters

Binding factor Regulation Location Absolute position Binding seq.(cis-element) Experimental evidence
YycF Positive ND 1448278..1448309 TAACAGGTGTAAATAAAATGTAAAGTACCAAA Howell A, et al. (2003): HM FT

Terminator

Terminator sequence Absolute position Position from stop codon Free energy [kcal/mol] Downstream of
CGTTTTTGCCGTCTAAGCATAGAAGAGACAATTTGTCTCAGCTGTGCTTTTTTTCATATAAA
                >>>>>>>>>>>>>>   <<<<<<<<<<<<<<
1449133..1449163
1..31
-17.7
ykvT
